Whole body radiation (Radiation) combined with polymicrobial sepsis induced by cecal ligation and puncture (CLP) (RCI) activates the sympathetic nervous system (SNS) and causes the release of norepinephrine (NE) from the sympathetic fibers in the gut
Ghrelin as a Novel Therapy for Radiation Combined Injury. Asha Jacob, et al. Mol Med. 2010 Mar-Apr;16(3-4):137-143. PMC2810163, F1

Whole body radiation (Radiation) combined with polymicrobial sepsis induced by cecal ligation and puncture (CLP) (RCI) activates the sympathetic nervous system (SNS) and causes the release of norepinephrine (NE) from the sympathetic fibers in the gut. The NE then travels through the portal vein into the liver. While in the liver, NE binds to the α2A-adrenoceptors (α2A-AR) and activates the signaling pathway(s) responsible for the production and release of proinflammatory cytokines, TNF-α, IL-6, IL-1β and HMGB-1, from Kupffer cells (KC). Ghrelin, a stomach-derived peptide, reaches the dorsal vagal complex (DVC) in the brain by crossing the blood-brain barrier, stimulates GHSR-1a receptors (ghrelin receptors), activates the vagus nerve and in turn, through the cholinergic pathways, downregulates TNF-α and other proinflammatory cytokines. While activating the cholinergic pathway, ghrelin can inhibit the SNS, decrease the release of the sympathetic neurotransmitter NE, and cause the downregulation of the proinflammatory cytokines as well. Therefore, ghrelin’s beneficial effect in RCI is caused by the rebalance of the dysregulated sympathetic/parasympathetic nervous systems. HMGB-1, high-mobility-group B1.
